Enzyme: alkylacetylglycerophosphatase
EC 3.1.3.59
Class: Hydrolases > Acting on ester bonds > Phosphoric-monoester hydrolases
Systematic name: 1-alkyl-2-acetyl-sn-glycero-3-phosphate phosphohydrolase
Also called: 1-alkyl-2-lyso-sn-glycero-3-P:acetyl-CoA acetyltransferase; alkylacetylglycerophosphate phosphatase

Reaction
- 1-alkyl-2-acetyl-sn-glycero-3-phosphate + H2O = 1-alkyl-2-acetyl-sn-glycerol + phosphate

Reactions in KEGG
- 2-Acetyl-1-alkyl-sn-glycero-3-phosphate + H2O <=> 1-Alkyl-2-acetyl-sn-glycerol + Orthophosphate (R03454)

Substrates
- 1-alkyl-2-acetyl-sn-glycero-3-phosphate; H2O

Products
- 1-alkyl-2-acetyl-sn-glycerol; phosphate

Pathways
- Ether lipid metabolism (map00565)
- Metabolic pathways (map01100)

Comment
- Involved in the biosynthesis of thrombocyte activating factor in animal tissues.

History
- EC 3.1.3.59 created 1989

References
- Lee TC et al. A new de novo pathway for the formation of 1-alkyl-2-acetyl-sn-glycerols, precursors of platelet activating factor. Biochemical characterization of 1-alkyl-2-lyso-sn-glycero-3-P:acetyl-CoA acetyltransferase in rat spleen. J Biol Chem 261:5373-7 (1986) PMID:3007498
